Organism: Homo sapiens

## Subunits
Double-strand-break repair protein rad21 homolog (RAD21, UniProt O60216). Cleavable component of the cohesin complex, involved in chromosome cohesion during cell cycle, in DNA repair, and in apoptosis. The cohesin complex is required for the cohesion of sister chromatids after DNA replication. The cohesin complex apparently forms a large proteinaceous ring within which sister chromatids can be trapped. At metaphase-anaphase transition, this protein is cleaved by separase/ESPL1 and dissociates from chromatin, allowing sister chromatids to segregate. The cohesin complex may also play a role in spindle pole assembly during mitosis. Also plays a role in apoptosis, via its cleavage by caspase-3/CASP3 or caspase-7/CASP7 during early steps of apoptosis: the C-terminal 64 kDa cleavage product may act as a nuclear signal to initiate cytoplasmic events involved in the apoptotic pathway.
Structural maintenance of chromosomes protein 1A (SMC1A, UniProt Q14683). Involved in chromosome cohesion during cell cycle and in DNA repair. Central component of cohesin complex. The cohesin complex is required for the cohesion of sister chromatids after DNA replication. The cohesin complex apparently forms a large proteinaceous ring within which sister chromatids can be trapped. At anaphase, the complex is cleaved and dissociates from chromatin, allowing sister chromatids to segregate. The cohesin complex may also play a role in spindle pole assembly during mitosis. Involved in DNA repair via its interaction with BRCA1 and its related phosphorylation by ATM, or via its phosphorylation by ATR. Works as a downstream effector both in the ATM/NBS1 branch and in the ATR/MSH2 branch of S-phase checkpoint.
Structural maintenance of chromosomes protein 3 (SMC3, UniProt Q9UQE7). Central component of cohesin, a complex required for chromosome cohesion during the cell cycle. The cohesin complex may form a large proteinaceous ring within which sister chromatids can be trapped. At anaphase, the complex is cleaved and dissociates from chromatin, allowing sister chromatids to segregate. Cohesion is coupled to DNA replication and is involved in DNA repair. The cohesin complex plays also an important role in spindle pole assembly during mitosis and in chromosomes movement.
Cohesin subunit SA-1 (STAG1, UniProt Q8WVM7). Component of cohesin complex, a complex required for the cohesion of sister chromatids after DNA replication. The cohesin complex apparently forms a large proteinaceous ring within which sister chromatids can be trapped. At anaphase, the complex is cleaved and dissociates from chromatin, allowing sister chromatids to segregate. The cohesin complex may also play a role in spindle pole assembly during mitosis.

Enzyme or complex: Cohesin-SA1 complex